TWEAK Signaling Pathway Blockade Slows Cyst Growth and Disease Progression in Autosomal Dominant Polycystic Kidney Disease
TWEAK Signaling Pathway Blockade Slows Cyst Growth and Disease Progression in Autosomal Dominant Polycystic Kidney Disease. Adrian Cordido, et al. J Am Soc Nephrol. 2021 Aug;32(8):1913-1932. PMC8455272, AF1

Figure

Candidate Homo sapiens genes, from OCR of the figure and alias matching: TNFSF12, TNFRSF12A, MAPK1, MAPK3, MAPK11, MAPK12, MAPK13, MAPK14, MAPK8, MAPK9, MAPK10, ARG1, TINAGL1, CCL2, NFKB1, RELA, SYT1, GORASP1, WNK1, AKT1, AKT2, AKT3, MICE
